ruxolitinib
Homo sapiens, Comparative Toxicogenomics Database, MeSH C540383

Ruxolitinib results in decreased expression of mRNA:
- CXCL10, CXCL11, IFIT1, IRF7, STAT1 (PMID 22941906)

Ruxolitinib results in decreased activity of protein:
- JAK1, JAK2 (PMID 24883332)

Ruxolitinib results in decreased phosphorylation of protein:
- STAT1 (PMID 28365849)
- STAT5B (PMID 29200404)

Ruxolitinib results in increased expression of mRNA:
- UCP1 (PMID 25487280)
- VEGFA (PMID 26300391)

Ruxolitinib results in decreased phosphorylation of protein mutant form:
- STAT5B (PMID 29200404)

Interactions in context:
- [ruxolitinib co-treated with Arsenic Trioxide] results in increased expression of APAF1 mRNA (PMID 30012499)
- [ruxolitinib co-treated with Arsenic Trioxide] results in increased phosphorylation of ATM protein (PMID 30012499)
- [ruxolitinib co-treated with Arsenic Trioxide] results in increased expression of BAX mRNA (PMID 30012499)
- [ruxolitinib co-treated with Arsenic Trioxide] results in increased expression of BBC3 mRNA (PMID 30012499)
- [ruxolitinib co-treated with Arsenic Trioxide] results in decreased expression of BCL2 mRNA (PMID 30012499)
- [ruxolitinib co-treated with Arsenic Trioxide] results in decreased expression of BIRC5 mRNA (PMID 30012499)
- [ruxolitinib co-treated with Arsenic Trioxide] results in decreased expression of CAT mRNA (PMID 30012499)
- [ruxolitinib co-treated with Arsenic Trioxide] results in decreased expression of CCND1 mRNA (PMID 30012499)
- ruxolitinib inhibits the reaction [DDT results in decreased expression of CDH1 mRNA] (PMID 24820114)
- ruxolitinib inhibits the reaction [DDT results in increased expression of CDH2 mRNA] (PMID 24820114)
- [ruxolitinib co-treated with Arsenic Trioxide] results in decreased expression of CDK2 mRNA (PMID 30012499)
- [ruxolitinib co-treated with Arsenic Trioxide] results in increased phosphorylation of CHEK2 protein (PMID 30012499)
- ruxolitinib inhibits the reaction [IFNB1 protein results in increased expression of CXCL10 mRNA] (PMID 28365849)
- ruxolitinib inhibits the reaction [TNF protein results in increased expression of CXCL10 mRNA] (PMID 22941906)
- ruxolitinib inhibits the reaction [IFNB1 protein results in increased expression of CXCL11 mRNA] (PMID 28365849)
- ruxolitinib inhibits the reaction [TNF protein results in increased expression of CXCL11 mRNA] (PMID 22941906)
- [ruxolitinib co-treated with Arsenic Trioxide] results in decreased expression of GSR mRNA (PMID 30012499)
- [Arsenic Trioxide co-treated with ruxolitinib] results in increased phosphorylation of H2AX protein (PMID 30012499)
- ruxolitinib inhibits the reaction [TNF protein results in increased expression of IFIT1 mRNA] (PMID 22941906)
- ruxolitinib inhibits the reaction [IFNA1 protein affects the localization of and results in increased phosphorylation of STAT1 protein] (PMID 22941906)
- ruxolitinib inhibits the reaction [IFNA1 protein affects the localization of and results in increased phosphorylation of STAT2 protein] (PMID 22941906)
- ruxolitinib inhibits the reaction [IFNB1 protein results in increased expression of IRF1 mRNA] (PMID 28365849)
- ruxolitinib inhibits the reaction [IFNB1 protein results in increased expression of IRF9 mRNA] (PMID 28365849)
- ruxolitinib inhibits the reaction [IFNB1 protein results in increased expression of SP100 mRNA] (PMID 28365849)
- ruxolitinib inhibits the reaction [IFNB1 protein results in increased expression of STAT1 mRNA] (PMID 28365849)
- ruxolitinib inhibits the reaction [IFNB1 protein results in increased expression of STAT2 mRNA] (PMID 28365849)
- ruxolitinib inhibits the reaction [IFNB1 protein results in increased expression of TLR3 mRNA] (PMID 28365849)
- ruxolitinib inhibits the reaction [IFNG protein affects the localization of and results in increased phosphorylation of STAT1 protein] (PMID 22941906)
- ruxolitinib inhibits the reaction [IFNG protein affects the localization of and results in increased phosphorylation of STAT2 protein] (PMID 22941906)
- ruxolitinib inhibits the reaction [Particulate Matter results in increased secretion of IL13 protein] (PMID 32725971)
- ruxolitinib inhibits the reaction [Particulate Matter results in increased secretion of IL1B protein] (PMID 32725971)
- ruxolitinib inhibits the reaction [Particulate Matter results in increased secretion of IL5 protein] (PMID 32725971)
- ruxolitinib inhibits the reaction [DDT results in increased expression of ITGB1 mRNA] (PMID 24820114)
- ruxolitinib inhibits the reaction [DDT results in increased phosphorylation of JAK1 protein] (PMID 24820114)
- JAK2 gene mutant form affects the susceptibility to ruxolitinib (PMID 26300391)
- [ruxolitinib co-treated with Arsenic Trioxide] results in decreased phosphorylation of JAK2 protein (PMID 30012499)
- ruxolitinib promotes the reaction [TNF protein affects the localization of JUN protein] (PMID 22941906)
- [ruxolitinib co-treated with Arsenic Trioxide] results in decreased expression of MYC mRNA (PMID 30012499)
- ruxolitinib promotes the reaction [TNF protein affects the localization of NFATC1 protein] (PMID 22941906)
- ruxolitinib inhibits the reaction [TNF protein affects the localization of NFKB2 protein] (PMID 22941906)
- [ruxolitinib co-treated with Arsenic Trioxide] results in increased expression of NOX1 mRNA (PMID 30012499)
- [ruxolitinib co-treated with Arsenic Trioxide] results in increased expression of RAC1 mRNA (PMID 30012499)
- ruxolitinib inhibits the reaction [TNF protein affects the localization of RELB protein] (PMID 22941906)
- [ruxolitinib co-treated with Arsenic Trioxide] results in decreased expression of SOD1 mRNA (PMID 30012499)
- ruxolitinib inhibits the reaction [TNF protein affects the localization of and results in increased phosphorylation of STAT1 protein] (PMID 22941906)
- [ruxolitinib co-treated with Arsenic Trioxide] results in decreased phosphorylation of STAT3 protein (PMID 30012499)
- ruxolitinib inhibits the reaction [DDT results in increased phosphorylation of STAT3 protein] (PMID 24820114)
- [ruxolitinib co-treated with Arsenic Trioxide] results in increased expression of TP53 mRNA (PMID 30012499)
- [ruxolitinib co-treated with Arsenic Trioxide] results in increased expression of TP53 protein (PMID 30012499)
- [ruxolitinib co-treated with Arsenic Trioxide] results in decreased expression of TXNRD1 mRNA (PMID 30012499)

Effects on cell and tissue processes:
- Arsenic Trioxide promotes the reaction [ruxolitinib results in increased apoptotic process], in U937 Cells (PMID 30012499)
- Arsenic Trioxide promotes the reaction [ruxolitinib results in increased apoptotic process], in Bone Marrow, Cell Line, Tumor (PMID 30012499)
- ruxolitinib promotes the reaction [Arsenic Trioxide results in increased apoptotic process], in U937 Cells (PMID 30012499)
- ruxolitinib results in increased apoptotic process, in U937 Cells (PMID 30012499)
- ruxolitinib results in increased apoptotic process, in Bone Marrow, Cell Line, Tumor (PMID 30012499)
- ruxolitinib results in decreased ATP biosynthetic process, in Hepatocytes, Cells, Cultured (PMID 29655783)
- ruxolitinib promotes the reaction [Arsenic Trioxide results in decreased cell growth], in U937 Cells (PMID 30012499)
- ruxolitinib promotes the reaction [Arsenic Trioxide results in decreased cell growth], in Bone Marrow, Cell Line, Tumor (PMID 30012499)
- [ruxolitinib co-treated with Arsenic Trioxide] results in decreased cell population proliferation, in U937 Cells (PMID 30012499)
- [ruxolitinib co-treated with Arsenic Trioxide] results in decreased cell population proliferation, in Bone Marrow, Cell Line, Tumor (PMID 30012499)
- ruxolitinib inhibits the reaction [Losartan results in decreased cell population proliferation], in Lung, Cell Line, Tumor (PMID 33380422)
- [ruxolitinib co-treated with Arsenic Trioxide] results in decreased glutathione biosynthetic process, in U937 Cells (PMID 30012499)
- [ruxolitinib co-treated with Arsenic Trioxide] results in decreased glutathione biosynthetic process, in Bone Marrow, Cell Line, Tumor (PMID 30012499)
- [Benzoates analog results in increased susceptibility to ruxolitinib] which results in increased negative regulation of cell population proliferation, in Myeloid Cells, Cell Line, Tumor (PMID 29472718)
- ruxolitinib results in increased negative regulation of cell population proliferation, in T-Lymphocytes, Tumor Cells, Cultured (PMID 29200404)
- ruxolitinib promotes the reaction [Arsenic Trioxide results in increased negative regulation of mitotic cell cycle], in U937 Cells (PMID 30012499)
- ruxolitinib promotes the reaction [Arsenic Trioxide results in increased negative regulation of mitotic cell cycle], in Bone Marrow, Cell Line, Tumor (PMID 30012499)
- ruxolitinib inhibits the reaction [IFNB1 protein results in decreased neural crest cell migration], in Neural Crest, Cells, Cultured (PMID 28365849)
- ruxolitinib affects nucleotide metabolic process, in Breast, Cell Line, Tumor (PMID 34953855)
- [ruxolitinib affects nucleotide metabolic process] which results in increased abundance of Inosine, in Breast, Cell Line, Tumor (PMID 34953855)
- ruxolitinib inhibits the reaction [STAT5B protein mutant form results in increased positive regulation of T cell extravasation], in Lung (PMID 29200404)
- ruxolitinib inhibits the reaction [STAT5B protein mutant form results in increased positive regulation of T cell extravasation], in Skin (PMID 29200404)
- ruxolitinib inhibits the reaction [STAT5B protein mutant form results in increased positive regulation of T cell extravasation], in Bone Marrow (PMID 29200404)
- ruxolitinib inhibits the reaction [STAT5B protein mutant form results in increased positive regulation of T cell extravasation], in Lymph Nodes (PMID 29200404)
- ruxolitinib inhibits the reaction [STAT5B protein mutant form results in increased positive regulation of T cell extravasation], in Spleen (PMID 29200404)
- [ruxolitinib co-treated with Arsenic Trioxide] results in increased reactive oxygen species biosynthetic process, in U937 Cells (PMID 30012499)
- [ruxolitinib co-treated with Arsenic Trioxide] results in increased reactive oxygen species biosynthetic process, in Bone Marrow, Cell Line, Tumor (PMID 30012499)
- JAK2 gene mutant form affects the reaction [ruxolitinib affects regulation of cell cycle], in Cell Line, Tumor (PMID 26300391)
- ruxolitinib affects regulation of cell cycle, in HL-60 Cells (PMID 26300391)
- ruxolitinib results in decreased viral life cycle, in Kidney, Epithelial Cells, Cell Line, Transformed (PMID 33050000)
